The Tie-dyed pathway promotes symplastic trafficking in the phloem
The Tie-dyed pathway promotes symplastic trafficking in the phloem. R. Frank Baker, et al. Plant Signal Behav. 2013 Jun 1;8(6):e24540. PMC3909061, F3

Figure 3. Models illustrating TDY function in promoting symplastic trafficking of SHR during phloem development. (A) TDY1/2 function is hypothesized to regulate SHR protein trafficking through PD from its site of synthesis in vascular procambium cells into phloem initial cells. In the phloem initial cells, SHR promotes APL expression leading to phloem differentiation. (B) Mutations in Tdy genes may reduce dose-dependent trafficking of SHR protein, leading to the tdy green and yellow leaf variegation phenotype. We hypothesize that a threshold of SHR protein in phloem initial cells is required during a limited developmental window for normal development. The amount of SHR protein in phloem initials varies in response to the environment and genotype. Wild-type cells exceed the threshold and develop green leaf tissue. tdy1; tdy2 double mutant plants restrict SHR movement, which results in a SHR concentration below the threshold and the formation of yellow leaves. Single mutants in tdy1 or tdy2 or plants doubly heterozygous for tdy1/+; tdy2/+ result in a SHR concentration close to the threshold. Environmental and genotypic fluctuations in SHR concentration result in some cells exceeding the threshold and developing as green leaf tissues, whereas other cells have a SHR concentration below the threshold and develop as yellow leaf tissues. The threshold of SHR activity is only meaningful during early phloem development, and once past this time, the leaf variegation phenotype is fixed.
